# Bi3 ribonucleoprotein complex
Organism: Saccharomyces cerevisiae S288C
Source: CYC2008 curated catalogue

Subunits:
1. BI3
2. MRS1

Method: Protein-RNA
References: PMID 12924947